class b2 adhesion adhesion adgrf
Organism: Homo sapiens
Source: GPCRdb, functional category of intercellular communication
Parent category: receptor

Members (5):
1. ADGRF1, ADGRF2P, ADGRF3, ADGRF4, ADGRF5